# Thr_leader - Enterobacteriales

Organism: Enterobacteriales
Source: RegPrecise 3
Regulator type: RNA regulatory element
Genomes: Salmonella typhimurium LT2 (3 genes); Yersinia pestis KIM (1 genes); Erwinia carotovora subsp. atroseptica SCRI1043 (3 genes); Photorhabdus luminescens subsp. laumondii TTO1 (3 genes); Klebsiella pneumoniae subsp. pneumoniae MGH 78578 (3 genes); Citrobacter koseri ATCC BAA-895 (3 genes); Serratia proteamaculans 568 (3 genes); Enterobacter sp. 638 (3 genes); Edwardsiella tarda EIB202 (3 genes); Escherichia coli str. K-12 substr. MG1655 (3 genes); Proteus mirabilis HI4320 (3 genes); Erwinia amylovora ATCC 49946 (3 genes)

Regulated gene orthologs, most conserved first:
- thrA (Aspartokinase (EC 2.7.2.4) / Homoserine dehydrogenase (EC 1.1.1.3)): 12 of 12 genomes (STM0002, y3718, ECA3891, plu0563, KPN_00002, CKO_03385, Spro_0683, Ent638_0564, ETAE_0565, b0002, PMI0001, EAM_0642)
- thrB (Homoserine kinase (EC 2.7.1.39)): 11 of 12 genomes (STM0003, ECA3890, plu0564, KPN_00003, CKO_03384, Spro_0684, Ent638_0565, ETAE_0566, b0003, PMI0002, EAM_0643)
- thrC (Threonine synthase (EC 4.2.3.1)): 11 of 12 genomes (STM0004, ECA3889, plu0565, KPN_00004, CKO_03383, Spro_0685, Ent638_0566, ETAE_0567, b0004, PMI0003, EAM_0644)

Biological process: Threonine biosynthesis
Regulator family: RF00506
